BRCA1-BACH1 complex
Homo sapiens, CORUM

An intact BRCA1 C-terminal region is necessary for the interaction with BACH1.

Functions: nucleus; DNA repair
Disease: BRCA1 is involved in breast cancer.
Purification: anti bait coimmunoprecipitation
Reference: PMID 11301010

Subunits (2):
- BRCA1 (BRCA1 DNA repair associated): Breast cancer type 1 susceptibility protein
- BRIP1 (BRCA1 interacting DNA helicase 1): Fanconi anemia group J protein
